MNXR130278: sorbitol-6-phosphate 2-dehydrogenase

Reaction: NADH + H(+) + keto-D-fructose 6-phosphate = NAD(+) + D-mannitol 1-phosphate
Mass and charge balanced.
Compounds:
- NADH (MNXM10; chebi:57945), C21H27N7O14P2, charge -2, SMILES NC(=O)C1=CN([C@@H]2O[C@H](COP(=O)([O-])OP(=O)([O-])OC[C@H]3O[C@@H](N4C=NC5=C4N=CN=C5N)[C@H](O)[C@@H]3O)[C@@H](O)[C@H]2O)C=CC1
- H(+) (MNXM1; mnx:PROTON), H, charge 1, SMILES [H+]
- keto-D-fructose 6-phosphate (MNXM89629; chebi:57579), C6H11O9P, charge -2, SMILES O=C(CO)[C@@H](O)[C@H](O)[C@H](O)COP(=O)([O-])[O-]
- NAD(+) (MNXM8; chebi:57540), C21H26N7O14P2, charge -1, SMILES NC(=O)C1=CC=C[N+]([C@@H]2O[C@H](COP(=O)([O-])OP(=O)([O-])OC[C@H]3O[C@@H](N4C=NC5=C4N=CN=C5N)[C@H](O)[C@@H]3O)[C@@H](O)[C@H]2O)=C1
- D-mannitol 1-phosphate (MNXM90126; chebi:61381), C6H13O9P, charge -2, SMILES O=P([O-])([O-])OC[C@@H](O)[C@@H](O)[C@H](O)[C@H](O)CO
EC numbers: 1.1.1.140 (sorbitol-6-phosphate 2-dehydrogenase); 1.1.1.17 (mannitol-1-phosphate 5-dehydrogenase)

The same reaction in each source database:
- SABIO-RK 1115: NAD+ + D-Mannitol 1-phosphate = NADH + H+ + D-Fructose 6-phosphate
- ModelSEED rxn45369: NAD + D-glucitol 6-phosphate = NADH + H+ + CPD-15709
- VMH M1PD: Nicotinamide adenine dinucleotide + D-Mannitol 1-phosphate => h + Nicotinamide adenine dinucleotide - reduced + D-Fructose 6-phosphate
